Arginine and proline metabolism in an organism that the file does not name
Subsystem of Published model iSS724, a genome-scale metabolic model of an organism that the file does not name. It holds 1 reaction.
The model file names no subsystems; reactions are grouped by the subsystem or pathway that their identifiers have in BiGG, VMH, KEGG or MetaCyc, so a group may be only a fragment of its pathway.

1. Succinylglutamate desuccinylase, EC 3.5.1.96
   NAM => NAC + NH3  (cytoplasm)